Possible Homo sapiens genes, matched automatically to the figure's text: GAMT, GATM

Caption: Metabolic pathway of creatine synthesis. Bars on the arrows indicate the blockage in AGAT-d
Paper: Fifteen-year follow-up of Italian families affected by arginine glycine amidinotransferase deficiency. Roberta Battini, et al. Orphanet J Rare Dis. 2017;12:21. PMC5289057, F1
Pathway figure: Metabolic pathway of creatine synthesis
